GMCL1: innate immunity interactions
Curated in InnateDB. Organism: Homo sapiens.

- BYSL interacts with GMCL1 (physical association). two hybrid, PMID 25416956
- GMCL1 interacts with GAGE12F (physical association). pull down, T cell, embryonic kidney cell line, PMID 16189514